Organism: Mus musculus
Source: MitoCarta3.0 (Rath et al. 2021, PMID:33174596)

Members (8):
- Acaa2 (acetyl-CoA acyltransferase 2): (matrix)
- Acat1 (acetyl-Coenzyme A acetyltransferase 1): (matrix)
- Bdh1 (3-hydroxybutyrate dehydrogenase, type 1): (inner membrane)
- Hadhb (hydroxyacyl-CoA dehydrogenase trifunctional multienzyme complex subunit beta): (inner membrane)
- Hmgcl (3-hydroxy-3-methylglutaryl-Coenzyme A lyase): (matrix)
- Hmgcs2 (3-hydroxy-3-methylglutaryl-Coenzyme A synthase 2): (matrix)
- Oxct1 (3-oxoacid CoA transferase 1): (matrix)
- Oxct2a (3-oxoacid CoA transferase 2A): (matrix)

Mitochondrial pathway: Ketone metabolism
Parent terms: is a Carbohydrate metabolism
